carrageenan biosynthesis (MetaCyc pathway; reactions matched in BKMS-react)

1. nu-carrageenan = iota-carrageenose + sulfate
   enzyme:  (EC 2.5.1)
   note: natural substrates
   ids: MetaCyc RXN-11096
2. mu-carrageenan + dioxygen = kappa-carrageenose + sulfate + H+
   enzyme: no enzyme assigned
   note: natural substrates
   ids: MetaCyc RXN-11100
Gene names in square brackets are Swiss-Prot proteins with that EC number.